# LRP1B
Type: protein
Organism: Homo sapiens
Identifier: Q9NZR2
Protein name: Low-density lipoprotein receptor-related protein 1B

Targets:
- LRP1B down-regulates Proliferation (phenotype) (indirect). PMID 28408316, PMID 27626682
- LRP1B down-regulates the activity of DVL2 by binding. PMID 28408316